Candidate Homo sapiens genes, from OCR of the figure and alias matching: CA1, CA3, ST2, HLA-DRB1

Caption: Surgery and temporal sequence of icv. injections, electrophysiological recordings. (A) Implantation of a guide cannula in the left ventricle for icv. vehicle or Aβ25–35 administration. The photomicrograph serves as histological verification of cannula position (black arrow). (B) Bipolar stimulating electrodes were implanted at the right Schaffer collateral-commissural pathway of the dorsal hippocampus, and a recording electrode was placed at the ipsilateral stratum radiatum underneath the CA1 area. Photomicrographs illustrate the location (black arrows) of the stimulating (right photomicrograph) and recording (left photomicrograph) electrodes. (C) Representation of the fPSPs evoked in the CA1 hippocampal region after paired-pulse stimulation (interval of 40 ms) of the Schaffer collaterals. The recording was obtained from a representative animal and illustrates the averaged (n = 50) profile of the postsynaptic response. Two different components were identified for amplitude analysis: (1) A glutamatergic fEPSP (Glut), with a latency of appearance of 2.25–4 ms after Schaffer collateral stimulation; and (2) a GABAergic fIPSP dependent on GABAA receptors (GABAA), with a latency of 12–15 ms. For each component or postsynaptic potential, the maximum amplitude (peak-to-peak value) was measured for the analysis. (D) Vehicle or Aβ25–35 administration was performed on days 1–3 (D1–D3). Local field potential (LFP) recordings were collected before (D0) and after Aβ25–35 administration (D1-D6). From days 6 to 9 (D6–D9), the effect of Aβ25–35 on long-term potentiation (LTP) was checked. LTP was induced by high-frequency stimulation (HFS) of the Schaffer collateral pathway. The responses to paired-pulse stimulation were collected before LTP induction (Baseline; BL) and after the HFS session (LTP1-4). Scale bars, 500 μm. RV, right ventricle; LV, lateral ventricle; DG, dentate gyrus; St., stimulus; D, dorsal; M, medial; L, lateral; V, ventral; Glut, glutamate.
Paper: Impairments of Synaptic Plasticity Induction Threshold and Network Oscillatory Activity in the Hippocampus Underlie Memory Deficits in a Non-Transgenic Mouse Model of Amyloidosis. Jennifer Mayordomo-Cava, et al. Biology (Basel). 2020 Jul;9(7):175. PMC7407959, F1
Pathway figure: Surgery and temporal sequence of icv
